Scheme here depicts the microenvironmental roles of VSMCs under cyclic stretch in EPC differentiation and angiogenesis during vascular repair
Cyclic Stretch Induces Vascular Smooth Muscle Cells to Secrete Connective Tissue Growth Factor and Promote Endothelial Progenitor Cell Differentiation and Angiogenesis. Jing Yan, et al. Front Cell Dev Biol. 2020;8:606989. PMC7755638, Figure 9

The scheme here depicts the microenvironmental roles of VSMCs under cyclic stretch in EPC differentiation and angiogenesis during vascular repair. Cyclic stretch promotes the secretion of CTGF from VSMCs, which subsequently activates the FZD8/β-catenin signaling pathway in EPCs, and increased β-catenin nuclear translocation eventually induces the differentiation and angiogenic abilities of EPCs.

Automatic matches of the figure's words to Mus musculus gene names (unchecked): Ecs, Ctnnb1, Fzd8
